Automatic matches of the figure's words to Homo sapiens gene names (unchecked): LOX, ATIC, KLHL27

Caption: Roles of jasmonates in coordinating secondary with primary metabolism. Primary metabolism (dark-blue lines) starts with routes of photosynthesis and central carbon metabolism. The diverse PSMs belonging to nitrogen-/sulfur-containing compounds, phenylpropanoids and terpenoids enable plants to adapt to biotic and abiotic environments by mediating ecological interaction. Plant hormones auxin, SA, GAs, BRs, ET and JAs are shown in their respective PSM families. JA and bioactive JA-Ile, OPDA and CJ are shown to promote the production of PSMs for defense and suppress the primary metabolism for growth/development. TCA (tricarboxylic acid), MEP (methylerythritol 4-phosphate), shikimic acid, malonic acid and mevalonic acid pathways and main catalyzing enzymes E4P (erythrose-4-phosphate), PEP (phosphoenolpyruvate) and GAP (glyceraldehyde 3-phosphate) are shown.
Paper: Jasmonates Coordinate Secondary with Primary Metabolism. Chen Luo, et al. Metabolites. 2023 Sep;13(9):1008. PMC10648981, F3
Pathway figure: Jasmonates in coordinating secondary with primary metabolism
